(2E,6Z,9Z,12Z,15Z,18Z)-tetracosahexaenoyl-CoA + H2O = (S)-3-hydroxy-(6Z,9Z,12Z,15Z,18Z)-tetracosapentaenoyl-CoA
Rhea reaction RHEA:39139

Left side:
- (2E,6Z,9Z,12Z,15Z,18Z)-tetracosahexaenoyl-CoA [(2E,6Z,9Z,12Z,15Z,18Z)-tetracosahexaenoyl-CoA(4−)]: CHEBI:76364; formula C45H66N7O17P3S, charge -4; SMILES CCCCC/C=C\C/C=C\C/C=C\C/C=C\C/C=C\CC/C=C/C(=O)SCCNC(=O)CCNC(=O)[C@H](O)C(C)(C)COP(=O)([O-])OP(=O)([O-])OC[C@H]1O[C@@H](n2cnc3c(N)ncnc32)[C@H](O)[C@@H]1OP(=O)([O-])[O-]
- H2O [water]: CHEBI:15377; formula H2O, charge 0; SMILES O
Right side:
- (S)-3-hydroxy-(6Z,9Z,12Z,15Z,18Z)-tetracosapentaenoyl-CoA [(3S,6Z,9Z,12Z,15Z,18Z)-3-hydroxytetracosapentaenoyl-CoA(4−)]: CHEBI:76366; formula C45H68N7O18P3S, charge -4; SMILES CCCCC/C=C\C/C=C\C/C=C\C/C=C\C/C=C\CC[C@H](O)CC(=O)SCCNC(=O)CCNC(=O)[C@H](O)C(C)(C)COP(=O)([O-])OP(=O)([O-])OC[C@H]1O[C@@H](n2cnc3c(N)ncnc32)[C@H](O)[C@@H]1OP(=O)([O-])[O-]
Reaction SMILES (left to right): CCCCC/C=C\C/C=C\C/C=C\C/C=C\C/C=C\CC/C=C/C(=O)SCCNC(=O)CCNC(=O)[C@H](O)C(C)(C)COP(=O)([O-])OP(=O)([O-])OC[C@H]1O[C@@H](N2C=NC3=C2N=CN=C3N)[C@H](O)[C@@H]1OP(=O)([O-])[O-].[H]O[H]>>CCCCC/C=C\C/C=C\C/C=C\C/C=C\C/C=C\CC[C@H](O)CC(=O)SCCNC(=O)CCNC(=O)[C@H](O)C(C)(C)COP(=O)([O-])OP(=O)([O-])OC[C@H]1O[C@@H](N2C=NC3=C2N=CN=C3N)[C@H](O)[C@@H]1OP(=O)([O-])[O-]
Status: approved, chemically balanced.
Gene Ontology function: GO:0018812 3-hydroxyacyl-CoA dehydratase activity
Specific form of: a (3S)-3-hydroxyacyl-CoA = a (2E)-enoyl-CoA + H2O (RHEA:16105)

Literature: PMID:10903473
